# Methylthiouracil
KEGG compound C19265

Properties:
* Formula: C5H6N2OS
* Exact mass: 142.0201
* Mol weight: 142.18

Comment:
* Same as: D07231

Cross-references:
* CAS: 56-04-2
* PubChem: 124489937
* ChEBI: 82346
